Reaction: H2O + 6-Phospho-beta-D-glucosyl-(1,4)-D-glucose <-> Glucose 6-phosphate + D-Glucose (SABIO-RK)